Asnsd1 mouse PMID:32638637
GO-CAM causal activity model. Organism: Mus musculus.
Gene products: Asnsd1

Activities:
1. activity of Asnsd1 [mutant phenotype: PMID 32638637]
   occurs in: skeletal muscle [PMID 32638637]
   is causally upstream of or within transdifferentiation [mutant phenotype: PMID 32638637]
2. activity of Asnsd1 [mutant phenotype: PMID 32638637]
   is causally upstream of or within muscle organ development [mutant phenotype: PMID 32638637]
3. activity of Asnsd1 [mutant phenotype: PMID 32638637]
   is causally upstream of or within metabolic process [mutant phenotype: PMID 32638637]
4. activity of Asnsd1 [mutant phenotype: PMID 32638637]
   is causally upstream of or within adipose tissue development [mutant phenotype: PMID 32638637]